N-terminal L-leucyl-[protein] + acetyl-CoA = N-terminal N(alpha)-acetyl-L-leucyl-[protein] + CoA + H(+)
Rhea reaction RHEA:75243

Left side:
- N-terminal L-leucyl-[protein]: GENERIC:18497; reactive part N-terminal L-leucine residue (CHEBI:194222)
- acetyl-CoA [acetyl-CoA(4−)]: CHEBI:57288; formula C23H34N7O17P3S, charge -4; SMILES CC(=O)SCCNC(=O)CCNC(=O)[C@H](O)C(C)(C)COP(=O)([O-])OP(=O)([O-])OC[C@H]1O[C@@H](n2cnc3c(N)ncnc32)[C@H](O)[C@@H]1OP(=O)([O-])[O-]
Right side:
- N-terminal N(alpha)-acetyl-L-leucyl-[protein]: GENERIC:18498; reactive part N-terminal N(alpha)-acetyl-L-leucine residue (CHEBI:194223)
- CoA [coenzyme A(4−)]: CHEBI:57287; formula C21H32N7O16P3S, charge -4; SMILES CC(C)(COP(=O)([O-])OP(=O)([O-])OC[C@H]1O[C@@H](n2cnc3c(N)ncnc32)[C@H](O)[C@@H]1OP(=O)([O-])[O-])[C@@H](O)C(=O)NCCC(=O)NCCS
- H(+) [hydron]: CHEBI:15378; formula H, charge 1; SMILES [H+]
Reaction SMILES (left to right): *C(=O)[C@@H]([NH3+])CC(C)C.CC(=O)SCCNC(=O)CCNC(=O)[C@H](O)C(C)(C)COP(=O)([O-])OP(=O)([O-])OC[C@H]1O[C@@H](N2C=NC3=C2N=CN=C3N)[C@H](O)[C@@H]1OP(=O)([O-])[O-]>>*C(=O)[C@H](CC(C)C)NC(C)=O.CC(C)(COP(=O)([O-])OP(=O)([O-])OC[C@H]1O[C@@H](N2C=NC3=C2N=CN=C3N)[C@H](O)[C@@H]1OP(=O)([O-])[O-])[C@@H](O)C(=O)NCCC(=O)NCCS.[H+]
Status: approved, chemically balanced.
Gene Ontology function: GO:0004596 protein-N-terminal amino-acid acetyltransferase activity
Specific form of: an N-terminal L-alpha-aminoacyl-[protein] + acetyl-CoA = N-terminal N(alpha)-acetyl-L-alpha-aminoacyl-[protein] + CoA + H(+) (RHEA:21028)

Enzymes curated in Swiss-Prot (1 proteins, 1 organisms):
- Arabidopsis thaliana (Mouse-ear cress): NSI, GCN5-related N-acetyltransferase 2, chloroplastic (Q7X9V3; experimental; PMID:32633465)

Literature: PMID:32633465
